SynGO synapse annotation of Uba52
Organism: Mus musculus
Type: Gene Ontology causal activity model
Rationale: 18/5/2018 Pim rule: NAS_CPLX_1 rationale: Ribosomes are present in the axonal compartment (Fig.1, RL22 used as marker protein using the RiboTag mouse line; electron and fluorescence microscopy) and protein translation is shown to occur in this compartment (PMID:27321671). RL40 is a generally accepted constituent of the ribosome. No functions of RL40 are known independent from the ribosomal complex. Inference to term "translation (GO:0006412)" occurs_in "presynapse (GO:0098793)" is trivial. C_ref CC: SynGO ID #1681 ("presynaptic ribosome") P_inf CC: SynGO ID #608 P_inf CC additional: - Biesemann et al.(2014), PMID:24413018, TableS1, prep:synapse - Takamori et al.(2006), PMID:17110340, TableS1, prep:sv - Distler et al.(2014), PMID:25211037, Table S1, prep:synapse - Fernandez et al.(2009), PMID:19455133, TableS1, prep:psd Complex membership: RL40 protein is a fixed member of the 60S ribosomal subunit complex. - Shown in crystal structure (PMID:28138070, see Fig.1, name: el40) - GO annotations to "structural constituent of ribosome (GO:0003735)" (ISO and IEA). Experimental description: Briefly adult mouse brains (2-16 months, 20 animals, 10 g wet weight) were homogenized ... p. 915
Gene products: Uba52

Annotated activities:
1. activity of Uba52 [author statement without traceable support: PMID 16452087]
   part of: translation at presynapse [PMID 16452087]